RAD50: innate immunity interactions
Curated in InnateDB. Organism: Homo sapiens.

- EEB physically associates with RAD50 (physical association). anti bait coimmunoprecipitation, epithelial cell, prostate gland, PMID 24457600